Protein complexes predicted from mass spectrometry experiments, hu.MAP 3.0, confidence level 6 of 6 (1 is the highest)
Organism: Homo sapiens
Each line gives the genes, then the name.

HOXA5, PITX1, ZBTB38, SIRT1 -> Complex 12000.1
MRPL3, COQ7 -> Complex 12001.1
MAK, INPP5K, NECTIN3 -> Complex 12002.1
SRD5A2, DDB2, PIK3IP1 -> Complex 12003.1
O43316, FLNC, HSPB7 -> Complex 12004.1
ALS2CL, STXBP6, ALS2 -> Complex 12005.1
ANO5, TMC4 -> Complex 12006.1
HDGF, RCN1, EGFL6, NUCKS1 -> Complex 12007.1
GSS, HDDC2, ZDHHC16, PDXP -> Complex 12008.1
NR3C1, AR, CDH2, ZBTB25, CTNNB1, MTERF2, ZFP82, ZNF639 -> Complex 12009.1
INSYN2A, PRUNE1, C1orf50 -> Complex 12010.1
CD151, NICOL1, LRRC52, OR10A4 -> Complex 12011.1
TRIM49, MYLK2 -> Complex 12012.1
CABP5, SQOR -> Complex 12013.1
APOH, S100A11, SYCP1 -> Complex 12014.1
PRICKLE4, PAN2, PAN3, GORAB, METAP1D, CADPS, MARF1 -> Complex 12015.1
CACNA1F, MB21D2 -> Complex 12016.1
HCCS, METTL16, CLRN3, PHF23 -> Complex 12017.1
PLEKHN1, ARMH3, OPALIN -> Complex 12018.1
CHL1, ANK2, FAM135B, RAPGEF5 -> Complex 12019.1
ARHGEF11, TIGD3, FAM124B -> Complex 12020.1
C1QL1, LAG3, ADIPOQ, OLFML2A, C1QL4, DUS3L, C1QTNF4 -> Complex 12021.1
TXK, AARSD1, RHOJ, TRIM45 -> Complex 12022.1
OXLD1, RNASE13, FMC1 -> Complex 12023.1
ARF4, ARF3, ARF1, ARF5, DDX60 -> Complex 12024.1
PYY, GUCA2B -> Complex 12025.1
TNF, MFAP5, NEO1 -> Complex 12026.1
IFNA21, IFNAR2, IFI44L, IFI44 -> Complex 12027.1
AKR7A2, AKR7A3, ACAT1, AKR7L, PNISR -> Complex 12028.1
LPP, PLEKHG2, CBLC -> Complex 12029.1
ITGAD, GPNMB -> Complex 12030.1
CCDC66, SNAPC5, RASA1, VLDLR, SNAPC2, SNAPC1, ANKRD36B, SNAPC3, ZNF594, CHD7, ZNF107 -> Complex 12031.1
MB, RGS2, PTPN13, MIPOL1, LRRC39, NINL -> Complex 12032.1
NICOL1, GADL1, LRRC52, NETO1, OR10A4 -> Complex 12033.1
IL33, MB, USP38, GALM -> Complex 12034.1
ORC2, CARTPT, SARS2, ALKBH4, ORC3, LRWD1 -> Complex 12035.1
ERN1, SLC6A1, NT5C3A -> Complex 12036.1
BFSP1, CCDC185, MPHOSPH9 -> Complex 12037.1
UNC13B, DIRAS1, SLC9A5, DIRAS2, UNC13A -> Complex 12038.1
SH3BGRL, IDI1, MYLK4 -> Complex 12039.1
